Retinitis pigmentosa
KEGG disease H00527
Category: Nervous system disease

Retinitis pigmentosa (RP) is a group of inherited progressive retinal diseases characterized by progressive peripheral vision loss and night vision difficulties. RP can be divided into syndromic (40 %) and non-syndromic (60 %) forms. The most frequent forms of syndromic RP are Usher syndrome and Bardet-Biedl syndrome. Mutations in more than 50 genes are known to cause non-syndromic RP. Non-syndromic RP can be inherited in an autosomal dominant, autosomal recessive, or X-linked manner.

[Genes]
- (RP1) RP1 (RP1 axonemal microtubule associated)
- (RP2) RP2 (RP2 activator of ARL3 GTPase)
- (RP3/RP15) RPGR (retinitis pigmentosa GTPase regulator)
- (RP4) RHO (rhodopsin)
- (RP7) PRPH2 (peripherin 2)
- (RP7) ROM1 (retinal outer segment membrane protein 1)
- (RP9) RP9 (RP9 pre-mRNA splicing factor)
- (RP10) IMPDH1 (inosine monophosphate dehydrogenase 1)
- (RP11) PRPF31 (pre-mRNA processing factor 31)
- (RP12) CRB1 (crumbs cell polarity complex component 1)
- (RP13) PRPF8 (pre-mRNA processing factor 8)
- (RP14) TULP1 (TUB like protein 1)
- (RP17) CA4 (carbonic anhydrase 4)
- (RP18) PRPF3 (pre-mRNA processing factor 3)
- (RP19) ABCA4 (ATP binding cassette subfamily A member 4)
- (RP20/87) RPE65 (retinoid isomerohydrolase RPE65)
- (RP23) OFD1 (OFD1 centriole and centriolar satellite protein)
- (RP25) EYS (EGF-like photoreceptor maintenance factor)
- (RP26) CERKL (CERK like autophagy regulator)
- (RP27) NRL (neural retina leucine zipper)
- (RP28) FAM161A (FAM161 centrosomal protein A)
- (RP30) FSCN2 (fascin actin-bundling protein 2, retinal)
- (RP31) TOPORS (TOP1 binding arginine/serine rich protein, E3 ubiquitin ligase)
- (RP32) CLCC1 (chloride channel CLIC like 1)
- (RP33) SNRNP200 (small nuclear ribonucleoprotein U5 subunit 200)
- (RP35) SEMA4A (semaphorin 4A)
- (RP36) PRCD (photoreceptor disc component)
- (RP37) NR2E3 (nuclear receptor subfamily 2 group E member 3)
- (RP38) MERTK (MER proto-oncogene, tyrosine kinase)
- (RP39) USH2A (usherin)
- (RP40) PDE6B (phosphodiesterase 6B)
- (RP41) PROM1 (prominin 1)
- (RP42) KLHL7 (kelch like family member 7)
- (RP43) PDE6A (phosphodiesterase 6A)
- (RP44) RGR (retinal G protein coupled receptor)
- (RP45) CNGB1 (cyclic nucleotide gated channel subunit beta 1)
- (RP46) IDH3B (isocitrate dehydrogenase (NAD(+)) 3 non-catalytic subunit beta)
- (RP47/RP96) SAG (S-antigen visual arrestin)
- (RP48) GUCA1B (guanylate cyclase activator 1B)
- (RP49) CNGA1 (cyclic nucleotide gated channel subunit alpha 1)
- (RP50) BEST1 (bestrophin 1)
- (RP51) TTC8 (tetratricopeptide repeat domain 8)
- (RP54) PCARE (photoreceptor cilium actin regulator)
- (RP55) ARL6 (ARF like GTPase 6)
- (RP56) IMPG2 (interphotoreceptor matrix proteoglycan 2)
- (RP57) PDE6G (phosphodiesterase 6G)
- (RP58) ZNF513 (zinc finger protein 513)
- (RP59) DHDDS (dehydrodolichyl diphosphate synthase subunit)
- (RP60) PRPF6 (pre-mRNA processing factor 6)
- (RP61) CLRN1 (clarin 1)
- (RP62) MAK (male germ cell associated kinase)
- (RP64) CFAP418 (cilia and flagella associated protein 418)
- (RP66) RBP3 (retinol binding protein 3)
- (RP67) NEK2 (NIMA related kinase 2)
- (RP68) SLC7A14 (solute carrier family 7 member 14)
- (RP69) KIZ (kizuna centrosomal protein)
- (RP70) PRPF4 (pre-mRNA splicing tri-snRNP complex factor PRPF4)
- (RP71) IFT172 (intraflagellar transport 172)
- (RP72) ZNF408 (zinc finger protein 408)
- (RP73) HGSNAT (heparan-alpha-glucosaminide N-acetyltransferase)
- (RP74) BBS2 (Bardet-Biedl syndrome 2)
- (RP75) AGBL5 (AGBL carboxypeptidase 5)
- (RP76) POMGNT1 (protein O-linked mannose N-acetylglucosaminyltransferase 1 (beta 1,2-))
- (RP77) REEP6 (receptor accessory protein 6)
- (RP78) ARHGEF18 (Rho/Rac guanine nucleotide exchange factor 18)
- (RP79) HK1 (hexokinase 1)
- (RP80) IFT140 (intraflagellar transport 140)
- (RP81) IFT43 (intraflagellar transport 43)
- (RP82) ARL2BP (ARF like GTPase 2 binding protein)
- (RP83) ARL3 (ARF like GTPase 3)
- (RP84) DHX38 (DEAH-box helicase 38)
- (RP85) AHR (aryl hydrocarbon receptor)
- (RP86) RP86 (KIAA1549)
- (RP88) RP1L1 (RP1 like 1)
- (RP89) KIF3B (kinesin family member 3B)
- (RP90) IDH3A (isocitrate dehydrogenase (NAD(+)) 3 catalytic subunit alpha)
- (RP91) IMPG1 (interphotoreceptor matrix proteoglycan 1)
- (RP92) HKDC1 (hexokinase domain containing 1)
- (RP93) CC2D2A (coiled-coil and C2 domain containing 2A)
- (RP94) SPATA7 (spermatogenesis associated 7)
- (RP95) RAX2 (retina and anterior neural fold homeobox 2)
- (RP97) VWA8 (von Willebrand factor A domain containing 8)
- (RP98) TMEM216 (transmembrane protein 216)
- (RP99) IDH3G (isocitrate dehydrogenase (NAD(+)) 3 non-catalytic subunit gamma)
- (RP100) TBC1D32 (TBC1 domain family member 32)
- (RP101) CLN3 (CLN3 lysosomal/endosomal transmembrane protein, battenin)
- (RP102) RNU4-2 (RNA, U4 small nuclear 2)
- (RP103) RNU6-1 (RNA, U6 small nuclear 1)
- (RP104) RNU6-2 (RNA, U6 small nuclear 2)
- (RP105) RNU6-8 (RNA, U6 small nuclear 8)
- (RP106) RNU6-9 (RNA, U6 small nuclear 9)
- (RP107) CFAP20 (cilia and flagella associated protein 20)
- (Bothnia retinal dystrophy) RLBP1 (retinaldehyde binding protein 1)

[Pathways]
- Phototransduction (hsa04744)
- Spliceosome (hsa03040)
- Purine metabolism (hsa00230)
- Retinol metabolism (hsa00830)

[Networks]
- Efferocytosis (nt06535)
- Cytoskeleton in neurons (nt06541)
- Spliceosome (nt06547)
- Lysosome biogenesis (nt06550)
- Lysosome (nt06551)

[Drugs]
- Voretigene neparvovec (biallelic RPE65 mutated)

[Subgroups]
- Leber congenital amaurosis (LCA)

[Classification]
- Human diseases in ICD-11 classification > 09 Diseases of the visual system > Disorders of the eyeball posterior segment > Disorders of the retina > 9B70  Inherited retinal dystrophies
- Pathway-based classification of diseases > Replication, repair and transcription > nt06547  Spliceosome
- Pathway-based classification of diseases > Cellular process > nt06535  Efferocytosis
- Pathway-based classification of diseases > Cellular process > nt06550  Lysosome biogenesis
- Pathway-based classification of diseases > Cellular process > nt06551  Lysosome
- Pathway-based classification of diseases > Cellular process > nt06541  Cytoskeleton in neurons

[Cross-references]
- ICD-11: 9B70
- MeSH: D012174
- OMIM: 268000 180100 312600 300029 300455 613731 608133 180104 180105 600138 600105 600059 600132 600852 601414 601718 613794 300424 602772 608380 613750 606068 607921 609923 609913 610359 610282 610599 611131 613862 613809 613801 612095 612943 613810 613769 613767 612572 613758 613827 613756 613194 613464 613428 613575 613581 613582 613617 613861 613983 614180 614181 614500 615233 615565 615725 615780 615922 616394 616469 616544 616562 617023 617123 617304 617433 617460 617781 617871 615434 618173 618220 618345 618613 618697 618826 618955 619007 153870 619614 619845 604232 620102 620228 620422 620996 301148 621280 621548 621560 621561 621562 621563 621564 621587 607475

[References]
- Daiger SP et al. Perspective on genes and mutations causing retinitis pigmentosa. Arch Ophthalmol 125:151-8 (2007) PMID:17296890 [RP1-30]
- Wang DY et al. Gene mutations in retinitis pigmentosa and their clinical implications. Clin Chim Acta 351:5-16 (2005) PMID:15563868 [RP14-39]
- Phelan JK and Bok D. A brief review of retinitis pigmentosa and the identified retinitis pigmentosa genes. Mol Vis 6:116-24 (2000) PMID:10889272 [RP39-49]
- Tanackovic G et al. A missense mutation in PRPF6 causes impairment of pre-mRNA splicing and autosomal-dominant retinitis pigmentosa. Am J Hum Genet 88:643-9 (2011) PMID:21549338 [RP9_11_13_33_60]
- Aldahmesh MA et al. Molecular characterization of retinitis pigmentosa in Saudi Arabia. Mol Vis 15:2464-9 (2009) PMID:19956407 [RP12_55]
- Davidson AE et al. Missense mutations in a retinal pigment epithelium protein, bestrophin-1, cause retinitis pigmentosa. Am J Hum Genet 85:581-92 (2009) PMID:19853238 [RP50]
- Riazuddin SA et al. A splice-site mutation in a retina-specific exon of BBS8 causes nonsyndromic retinitis pigmentosa. Am J Hum Genet 86:805-12 (2010) PMID:20451172 [RP51]
- Collin RW et al. Mutations in C2ORF71 cause autosomal-recessive retinitis pigmentosa. Am J Hum Genet 86:783-8 (2010) PMID:20398884 [RP54]
- Zelinger L et al. A missense mutation in DHDDS, encoding dehydrodolichyl diphosphate synthase, is associated with autosomal-recessive retinitis pigmentosa in Ashkenazi Jews. Am J Hum Genet 88:207-15 (2011) PMID:21295282 [RP59]
- Ozgul RK et al. Exome sequencing and cis-regulatory mapping identify mutations in MAK, a gene encoding a regulator of ciliary length, as a cause of retinitis pigmentosa. Am J Hum Genet 89:253-64 (2011) PMID:21835304 [RP62]
- Ravesh Z et al. Novel C8orf37 mutations cause retinitis pigmentosa in consanguineous families of Pakistani origin. Mol Vis 21:236-43 (2015) PMID:25802487 [RP64]
- den Hollander AI et al. A homozygous missense mutation in the IRBP gene (RBP3) associated with autosomal recessive retinitis pigmentosa. Invest Ophthalmol Vis Sci 50:1864-72 (2009) PMID:19074801 [RP66]
- Nishiguchi KM et al. Whole genome sequencing in patients with retinitis pigmentosa reveals pathogenic DNA structural changes and NEK2 as a new disease gene. Proc Natl Acad Sci U S A 110:16139-44 (2013) PMID:24043777 [RP67]
- Jin ZB et al. SLC7A14 linked to autosomal recessive retinitis pigmentosa. Nat Commun 5:3517 (2014) PMID:24670872 [RP68]
- Bujakowska KM et al. Mutations in IFT172 cause isolated retinal degeneration and Bardet-Biedl syndrome. Hum Mol Genet 24:230-42 (2015) PMID:25168386 [RP69_71]
- Arno G et al. Mutations in REEP6 Cause Autosomal-Recessive Retinitis Pigmentosa. Am J Hum Genet 99:1305-1315 (2016) PMID:27889058 [RP77]
- Shevach E et al. Association between missense mutations in the BBS2 gene and nonsyndromic retinitis pigmentosa. JAMA Ophthalmol 133:312-8 (2015) PMID:25541840 [RP74]
- Arno G et al. Biallelic Mutation of ARHGEF18, Involved in the Determination of Epithelial Apicobasal Polarity, Causes Adult-Onset Retinal Degeneration. Am J Hum Genet 100:334-342 (2017) PMID:28132693 [RP78]
- Sullivan LS et al. A dominant mutation in hexokinase 1 (HK1) causes retinitis pigmentosa. Invest Ophthalmol Vis Sci 55:7147-58 (2014) PMID:25190649 [RP79]
- Hull S et al. Nonsyndromic Retinal Dystrophy due to Bi-Allelic Mutations in the Ciliary Transport Gene IFT140. Invest Ophthalmol Vis Sci 57:1053-62 (2016) PMID:26968735 [RP80]
- Latif Z et al. Confirmation of the Role of DHX38 in the Etiology of Early-Onset Retinitis Pigmentosa. Invest Ophthalmol Vis Sci 59:4552-4557 (2018) PMID:30208423 [RP84]
- Zobor D et al. Phenotype Variations Caused by Mutations in the RP1L1 Gene in a Large Mainly German Cohort. Invest Ophthalmol Vis Sci 59:3041-3052 (2018) PMID:30025130 [RP88]
- Pierrache LHM et al. Whole-Exome Sequencing Identifies Biallelic IDH3A Variants as a Cause of Retinitis Pigmentosa Accompanied by Pseudocoloboma. Ophthalmology 124:992-1003 (2017) PMID:28412069 [RP90]
- van Lith-Verhoeven JJ et al. The benign concentric annular macular dystrophy locus maps to 6p12.3-q16. Invest Ophthalmol Vis Sci 45:30-5 (2004) PMID:14691150 [RP91]
- Zhang L et al. Whole-exome sequencing revealed HKDC1 as a candidate gene associated with autosomal-recessive retinitis pigmentosa. Hum Mol Genet 27:4157-4168 (2018) PMID:30085091 [RP92]
- Mejecase C et al. Whole exome sequencing resolves complex phenotype and identifies CC2D2A mutations underlying non-syndromic rod-cone dystrophy. Clin Genet 95:329-333 (2019) PMID:30267408 [RP93]
- Wang H et al. Mutations in SPATA7 cause Leber congenital amaurosis and juvenile retinitis pigmentosa. Am J Hum Genet 84:380-7 (2009) PMID:19268277 [RP94]
- Van de Sompele S et al. Biallelic sequence and structural variants in RAX2 are a novel cause for autosomal recessive inherited retinal disease. Genet Med 21:1319-1329 (2019) PMID:30377383 [RP95]
- Sullivan LS et al. A Novel Dominant Mutation in SAG, the Arrestin-1 Gene, Is a Common Cause of Retinitis Pigmentosa in Hispanic Families in the Southwestern United States. Invest Ophthalmol Vis Sci 58:2774-2784 (2017) PMID:28549094 [RP96]
- Kong L et al. Mutations in VWA8 cause autosomal-dominant retinitis pigmentosa via aberrant mitophagy activation. J Med Genet jmg-2022-108888 (2023) PMID:37012052 [RP97]
- Malka S et al. Substitution of a single non-coding nucleotide upstream of TMEM216 causes non-syndromic retinitis pigmentosa and is associated with reduced TMEM216  expression. Am J Hum Genet 111:2012-2030 (2024) PMID:39191256 [RP98]
- Bianco L et al. Identification of IDH3G, encoding the gamma subunit of mitochondrial isocitrate dehydrogenase, as a novel candidate gene for X-linked retinitis pigmentosa. Genet Med 27:101418 (2025) PMID:40119724 [RP99]
- Bocquet B et al. TBC1D32 variants disrupt retinal ciliogenesis and cause retinitis pigmentosa. JCI Insight 8:169426 (2023) PMID:37768732 [RP100]
- Ku CA et al. Detailed Clinical Phenotype and Molecular Genetic Findings in CLN3-Associated Isolated Retinal Degeneration. JAMA Ophthalmol 135:749-760 (2017) PMID:28542676 [RP101]
- Quinodoz M et al. De novo and inherited dominant variants in U4 and U6 snRNA genes cause retinitis pigmentosa. Nat Genet 58:169-179 (2026) PMID:41513982 [RP102 RP103 RP104 RP105 RP106]
- Gonzalez-Del Pozo M et al. A comprehensive WGS-based pipeline for the identification of new candidate genes in inherited retinal dystrophies. NPJ Genom Med 7:17 (2022) PMID:35246562 [RP107]
- Burstedt MS et al. Ocular phenotype of bothnia dystrophy, an autosomal recessive retinitis pigmentosa associated with an R234W mutation in the RLBP1 gene. Arch Ophthalmol 119:260-7 (2001) PMID:11176989 [Bothnia retinal dystrophy]
